Dynactin
Bos taurus, CORUM

Functions: dynein binding; mitotic interphase; organelle localization; spindle pole body localization
Purification: ion exchange chromatography; cosedimentation
Reference: PMID 23455152

Subunits (13):
- ACTB (actin beta): Actin, cytoplasmic 1 
- ACTR10 (actin related protein 10): Actin-related protein 10
- ACTR1A (actin related protein 1A): ACTR1A protein
- ACTR1B (actin related protein 1B): Beta-centractin 
- CAPZA1 (capping actin protein of muscle Z-line subunit alpha 1): F-actin-capping protein subunit alpha-1
- CAPZA2 (capping actin protein of muscle Z-line subunit alpha 2): F-actin-capping protein subunit alpha-2
- CAPZB (capping actin protein of muscle Z-line subunit beta): F-actin-capping protein subunit beta
- DCTN1 (dynactin subunit 1): DCTN1 protein
- DCTN2 (dynactin subunit 2): Dynactin subunit 2
- DCTN3 (dynactin subunit 3): Dynactin subunit 3
- DCTN4 (dynactin subunit 4): Uncharacterized protein
- DCTN5 (dynactin subunit 5): DCTN5 protein
- DCTN6 (dynactin subunit 6): Dynactin subunit 6
